3-oxoisoapionate-4-phosphate decarboxylase
KEGG ortholog K24268
Symbol: oiaX
EC: 4.1.1.121

Functional classification:
- KEGG Orthology (KO) > Not Included in Pathway or Brite > Unclassified: metabolism > Enzymes with EC numbers
- Enzymes > 4. Lyases > 4.1  Carbon-carbon lyases > 4.1.1  Carboxy-lyases > 4.1.1.121  3-oxoisoapionate-4-phosphate decarboxylase

Cross-references:
- COG: COG1850

References:
- Carter MS et al. Functional assignment of multiple catabolic pathways for D-apiose. Nat Chem Biol 14:696-705 (2018) doi:10.1038/s41589-018-0067-7
